udk-dcd
Escherichia coli K-12 MG1655, RegulonDB 14.5

Location: 2141634-2142948, reverse strand
Promoter sequences: the transcription start is the capital letter

Genes in order:
1. udk (b2066): uridine/cytidine kinase
2. dcd (b2065): dCTP deaminase

Transcription units:
- dcd, from promoter dcdp. Unrated evidence.
- udk, dcd; activated by RbsR-D-ribose. Unrated evidence, PMID 177407.
